A lipid-related gene of Homo sapiens (LIPID MAPS Proteome Database).

EC Number: 3.1.1.-
Function: Plays a highly specific role in the last step of keratinocyte differentiation. May have an essential function in lipid metabolism of the most differentiated epidermal layers.
Similarity: Belongs to the AB hydrolase superfamily. Lipase family.
Subcellular Location: Secreted .
Tissue Specificity: Exclusively expressed in the epidermis within the granular keratinocytes.
GO function: hydrolase activity, acting on ester bonds (IEA)
GO process: lipid catabolic process (IEA)
GO component: extracellular region (IEA)
Domains: Alpha/Beta hydrolase fold; Alpha/beta hydrolase fold-1; Lipase, eukaryotic; Partial AB-hydrolase lipase domain

The entry described above is LIPM, lipase, family member M (Homo sapiens).